# Major facilitator superfamily, MFSD6
Organism: Homo sapiens
Source: UniProt family, family

Members (2):
- MFSD6, MFSD6L